Participants:
- (5Z,8Z,11Z,14Z)-eicosatetraenoate [arachidonate]: CHEBI:32395; formula C20H31O2, charge -1; SMILES CCCCC/C=C\C/C=C\C/C=C\C/C=C\CCCC(=O)[O-]
- O2 [dioxygen]: CHEBI:15379; formula O2, charge 0; SMILES O=O
- 5-hydroperoxy-(6E,8Z,11Z,14Z)-eicosatetraenoate [5-HPETE(1−)]: CHEBI:90822; formula C20H31O4, charge -1; SMILES CCCCC/C=C\C/C=C\C/C=C\C=C\C(CCCC(=O)[O-])OO
Reaction SMILES (left to right): CCCCC/C=C\C/C=C\C/C=C\C/C=C\CCCC(=O)[O-].O=O>>CCCCC/C=C\C/C=C\C/C=C\C=C\C(CCCC(=O)[O-])OO
Status: approved, chemically balanced.

Enzymes curated in Swiss-Prot (2 proteins, 2 organisms):
- Homo sapiens (Human): ALOX15B, Polyunsaturated fatty acid lipoxygenase ALOX15B (O15296; physiological direction left-to-right; experimental; PMID:10542053)
- Rattus norvegicus (Rat): Alox15b, Polyunsaturated fatty acid lipoxygenase ALOX15B (Q8K4F2; physiological direction left-to-right; by similarity)

Literature: PMID:10542053

These participants make up RHEA:48844: (5Z,8Z,11Z,14Z)-eicosatetraenoate + O2 = 5-hydroperoxy-(6E,8Z,11Z,14Z)-eicosatetraenoate
